A biochemical reaction

[Equation]
MurAc(oyl-L-Ala-D-gamma-Glu-L-Lys-D-Ala-D-Ala)-diphospho-undecaprenol + UDP-N-acetyl-alpha-D-glucosamine <=> Undecaprenyl-diphospho-N-acetylmuramoyl-(N-acetylglucosamine)-L-alanyl-gamma-D-glutamyl-L-lysyl-D-alanyl-D-alanine + UDP

[Compounds]
- UDP (C00015, C9H14N2O12P2)
- UDP-N-acetyl-alpha-D-glucosamine (C00043, C17H27N3O17P2)
- MurAc(oyl-L-Ala-D-gamma-Glu-L-Lys-D-Ala-D-Ala)-diphospho-undecaprenol (C04851, C86H143N7O21P2)
- Undecaprenyl-diphospho-N-acetylmuramoyl-(N-acetylglucosamine)-L-alanyl-gamma-D-glutamyl-L-lysyl-D-alanyl-D-alanine (C05893, C94H156N8O26P2)

[Substrate-product pairs]
- UDP / UDP-N-acetyl-alpha-D-glucosamine (RC00005)
- MurAc(oyl-L-Ala-D-gamma-Glu-L-Lys-D-Ala-D-Ala)-diphospho-undecaprenol / Undecaprenyl-diphospho-N-acetylmuramoyl-(N-acetylglucosamine)-L-alanyl-gamma-D-glutamyl-L-lysyl-D-alanyl-D-alanine (RC00049)

[Pathways]
- Peptidoglycan biosynthesis (map00550)
- Metabolic pathways (map01100)

The reaction described above: UDP-N-acetyl-D-glucosamine:N-acetyl-alpha-D-muramyl(oyl-L-Ala-gamma-D-Glu-L-Lys-D-Ala-D-Ala)-diphosphoundecaprenol 4-beta-N-acetylglucosaminlytransferase
KEGG reaction R05662

[Enzymes]
- undecaprenyldiphospho-muramoylpentapeptide beta-N-acetylglucosaminyltransferase (EC 2.4.1.227)

[Orthologs]
- UDP-N-acetylglucosamine--N-acetylmuramyl-(pentapeptide) pyrophosphoryl-undecaprenol N-acetylglucosamine transferase (murG, K02563): Arabidopsis AT1G73740; E. coli murG

[Comment]
- Same as: R06173

[Cross-references]
- RHEA: 23195
